MNXR100510: tetrahydromethanopterin synthesis reaction 13

Reaction: ATP (MNXM3) + 7,8-dihydropterin-6-ylmethyl-1-(4-aminophenyl)-1-deoxy-5-[1-A-D-ribofuranosyl 5'-diphosphate]-D-ribitol (MNXM6960) = ADP (MNXM40333) + 7,8-dihydropterin-6-ylmethyl-1-(4-aminophenyl)-1-deoxy-5-[1-A-D-ribofuranosyl 5'-triphosphate]-D-ribitol (MNXM6962)
Not balanced or not checked.
Compounds:
- ATP (MNXM3; chebi:30616), C10H12N5O13P3, charge -4, SMILES NC1=NC=NC2=C1N=CN2[C@@H]1O[C@H](COP(=O)([O-])OP(=O)([O-])OP(=O)([O-])[O-])[C@@H](O)[C@H]1O
- 7,8-dihydropterin-6-ylmethyl-1-(4-aminophenyl)-1-deoxy-5-[1-A-D-ribofuranosyl 5'-diphosphate]-D-ribitol (MNXM6960; biggM:dhadrdpr)
- ADP (MNXM40333; chebi:456216), C10H12N5O10P2, charge -3, SMILES NC1=NC=NC2=C1N=CN2[C@@H]1O[C@H](COP(=O)([O-])OP(=O)([O-])[O-])[C@@H](O)[C@H]1O
- 7,8-dihydropterin-6-ylmethyl-1-(4-aminophenyl)-1-deoxy-5-[1-A-D-ribofuranosyl 5'-triphosphate]-D-ribitol (MNXM6962; biggM:dhadrtpr)

The same reaction in each source database:
- BiGG H4MPTS13: ADP C10H12N5O10P2 + 7,8-dihydropterin-6-ylmethyl-1-(4-aminophenyl)-1-deoxy-5-[1-A-D-ribofuranosyl 5'-triphosphate]-D-ribitol = ATP C10H12N5O13P3 + 7,8-dihydropterin-6-ylmethyl-1-(4-aminophenyl)-1-deoxy-5-[1-A-D-ribofuranosyl 5'-diphosphate]-D-ribitol
- ModelSEED rxn10548 (tetrahydromethanopterin synthesis reaction 13; H4MPTS13): ATP + 7,8-dihydropterin-6-ylmethyl-1-(4-aminophenyl)-1-deoxy-5-[1-A-D-ribofuranosyl 5'-diphosphate]-D-ribitol = ADP + 7,8-dihydropterin-6-ylmethyl-1-(4-aminophenyl)-1-deoxy-5-[1-A-D-ribofuranosyl 5'-triphosphate]-D-ribitol
